antimycin intermediate 4-[AntD polyketide synthase] (cpd48791) in ModelSEED biochemistry

formula C31H45N5O16PR3S, charge 0; SMILES *[NH2+][C@@H](COP(=O)([O-])OCC(C)(C)[C@@H](O)C(=O)NCCC(=O)NCCSC(=O)[C@H](*)[C@@H](O)[C@H](C)OC(=O)[C@@H](NC(=O)c1cccc(NC=O)c1O)[C@@H](C)O)C(*)=O

MetaCyc Intermediate-4-AntD

Consumed in:
- NADP + antimycin intermediate 4-[AntD polyketide synthase] <=> NADPH + H+ + antimycin intermediate 3-[AntD polyketide synthase] (rxn57465)
- antimycin intermediate 4-[AntD polyketide synthase] <=> a C8-hydroxy antimycin + a holo [AntD polyketide synthase] (rxn57745)